lrn-1 (WB:WBGene00003069)
GO-CAM causal activity model. Organism: Caenorhabditis elegans.

Annotated activities:
- WBGene00003069 acts causally upstream of or within associative learning [mutant phenotype: PMID 11439453]
- WBGene00003069 acts causally upstream of or within conditioned taste aversion [mutant phenotype: PMID 9106675]